RHEA:31079: 3-hydroxyisovaleryl-CoA = 3-methylbut-2-enoyl-CoA + H2O

Left side:
- 3-hydroxyisovaleryl-CoA [3-hydroxyisovaleryl-CoA(4−)]: CHEBI:62555; formula C26H40N7O18P3S, charge -4; SMILES CC(C)(O)CC(=O)SCCNC(=O)CCNC(=O)[C@H](O)C(C)(C)COP(=O)([O-])OP(=O)([O-])OC[C@H]1O[C@@H](n2cnc3c(N)ncnc32)[C@H](O)[C@@H]1OP(=O)([O-])[O-]
Right side:
- 3-methylbut-2-enoyl-CoA [3-methylbut-2-enoyl-CoA(4−)]: CHEBI:57344; formula C26H38N7O17P3S, charge -4; SMILES CC(C)=CC(=O)SCCNC(=O)CCNC(=O)[C@H](O)C(C)(C)COP(=O)([O-])OP(=O)([O-])OC[C@H]1O[C@@H](n2cnc3c(N)ncnc32)[C@H](O)[C@@H]1OP(=O)([O-])[O-]
- H2O [water]: CHEBI:15377; formula H2O, charge 0; SMILES O
Reaction SMILES (left to right): CC(C)(O)CC(=O)SCCNC(=O)CCNC(=O)[C@H](O)C(C)(C)COP(=O)([O-])OP(=O)([O-])OC[C@H]1O[C@@H](N2C=NC3=C2N=CN=C3N)[C@H](O)[C@@H]1OP(=O)([O-])[O-]>>CC(C)=CC(=O)SCCNC(=O)CCNC(=O)[C@H](O)C(C)(C)COP(=O)([O-])OP(=O)([O-])OC[C@H]1O[C@@H](N2C=NC3=C2N=CN=C3N)[C@H](O)[C@@H]1OP(=O)([O-])[O-].[H]O[H]
Status: approved, chemically balanced.
Cross-references: KEGG R04137

Enzymes curated in Swiss-Prot (9 proteins, 6 organisms):
- Homo sapiens (Human): ECHS1, Enoyl-CoA hydratase, mitochondrial (P30084; physiological direction right-to-left; experimental; PMID:26251176); AUH, Methylglutaconyl-CoA hydratase, mitochondrial (Q13825; physiological direction right-to-left; experimental; PMID:16640564)
- Bos taurus (Bovine): ECHS1, Enoyl-CoA hydratase, mitochondrial (Q58DM8; physiological direction right-to-left; by similarity)
- Dictyostelium discoideum (Social amoeba): echs1, Probable enoyl-CoA hydratase, mitochondrial (Q1ZXF1; physiological direction right-to-left; by similarity)
- Mus musculus (Mouse): Echs1, Enoyl-CoA hydratase, mitochondrial (Q8BH95; physiological direction right-to-left; by similarity); Auh, Methylglutaconyl-CoA hydratase, mitochondrial (Q9JLZ3; physiological direction right-to-left; by similarity)
- Pongo abelii (Sumatran orangutan) (Pongo pygmaeus abelii): ECHS1, Enoyl-CoA hydratase, mitochondrial (Q5R646; physiological direction right-to-left; by similarity)
- Rattus norvegicus (Rat): Auh, Methylglutaconyl-CoA hydratase, mitochondrial (F1LU71; physiological direction right-to-left; by similarity); Echs1, Enoyl-CoA hydratase, mitochondrial (P14604; physiological direction right-to-left; by similarity)

Literature: PMID:16640564, PMID:26251176
